Text mining of the figure suggests these Homo sapiens genes: ADRB2, NTRK1, NGF, BDNF, NTRK2, CD8A, CD8B, MAPK1, MAPK3, MAPK11, MAPK12, MAPK13, MAPK14, MAPK8, MAPK9, MAPK10, EPHB2

Caption: Schematically summarizes the neuro-modulatory mechanisms influencing breast cancer progression. The upper section illustrates how norepinephrine (NE) from sympathetic nerves activates the β2-adrenergic receptor (β2-AR) on cancer cells, promoting proliferation, EMT, and angiogenesis while also suppressing CD8⁺ T cells function and recruiting immunosuppressive cells; this pathway can be inhibited by β-blockers like propranolol. The lower section depicts how neurotrophic factors (NGF, BDNF) from Schwann cells activate Trk receptors on cancer cells, triggering PI3K/AKT and MAPK/ERK signaling to drive tumor cell proliferation, thereby highlighting the role of the nerve-tumor interaction axis in breast cancer development
Paper: The neuroimmune axis in breast cancer: from mechanistic insights to clinical applications. Yimao Wu, et al. BMC Med. 2026;24(NA). PMC13276998, F10
Pathway figure: Schematically summarizes the neuro-modulatory mechanisms influencing breast cancer progression
